1-deoxy-D-xylulose-5-phosphate synthase (gene DXS, UniProt Q5PFR6, HMDBP13187); also called 1-deoxyxylulose-5-phosphate synthase, DXP synthase, DXPS

Organism: Salmonella enterica subsp. enterica serovar Paratyphi A str. ATCC 9150
EC: 2.2.1.7
Specific function: Catalyzes the acyloin condensation reaction between C atoms 2 and 3 of pyruvate and glyceraldehyde 3-phosphate to yield 1-deoxy-D-xylulose-5-phosphate (DXP).
Domains: Transket_pyr (PF02779), Transketolase_C (PF02780), DXP_synthase_N (PF13292)

Pathways:
1-deoxy-D-xylulose 5-phosphate biosynthesis; Biosynthesis of secondary metabolites (map01110); Terpenoid backbone biosynthesis (map00900); Thiamine metabolism (map00730)

Gene Ontology:
Biological process: terpenoid biosynthetic process; thiamine biosynthetic process; 1-deoxy-D-xylulose 5-phosphate biosynthetic process
Molecular function: magnesium ion binding; thiamine pyrophosphate binding; 1-deoxy-D-xylulose-5-phosphate synthase activity

References:
PMID 15531882